Rivoceranib
KEGG drug group DG02966

Class:
- Antineoplastic
- DG01918  Tyrosine kinase inhibitor
- DG01917  Receptor tyrosine kinase inhibitor

Members:
- D11288  Rivoceranib (USAN/INN)
- D11289  Rivoceranib mesylate (USAN)

Comment:
- ATC code: L01EK05
